Ortholog: nitrate reductase molybdenum cofactor assembly chaperone NarJ/NarW
KEGG ortholog K00373
Symbol: narJ, narW

## Pathways
* Two-component system (map02020)

## Genes in model organisms
* Escherichia coli K-12 MG1655: narJ, narW
* Bacillus subtilis subsp. subtilis 168: narJ
* Mycobacterium tuberculosis H37Rv: narJ
* Pseudomonas aeruginosa PAO1: narJ
